MAP1LC3B2 (Homo sapiens): relations recorded in Comparative Toxicogenomics Database
Pathway Commons computed the links between genes from records about chemicals. Many just mean that two genes share a chemical or a treatment in the cited papers.

MAP1LC3B2 has its expression controlled by TNF [PMID 33609687].
MAP1LC3B2 is affected by 2-(2-amino-3-methoxyphenyl)chromen-4-one [PMID 34439521]; Arsenic Trioxide [PMID 27829220, 29035754, 29054015]; Licochalcone B [PMID 33647349]; N(alpha)-methyl-L-tryptophan [PMID 31054353]; N-acetyl-L-cysteine [PMID 34439521]; Silver [PMID 26014281]; aristolochic acid A [PMID 33212167]; astaxanthin [PMID 34439521]; benzo[a]pyrene [PMID 27901495]; bisphenol A [PMID 29275510, 30903817, 33376534, 34439521]; chromium(6+) [PMID 30690063]; cisplatin [PMID 27392435]; leflunomide [PMID 28988120]; paracetamol [PMID 29067470]; potassium chromate [PMID 22714537]; sunitinib [PMID 31533062]; trichostatin A [PMID 28542535]; trovafloxacin [PMID 33609687]; urethane [PMID 28818685]; valproic acid [PMID 29154799].